Deferoxamine
Bos taurus, Comparative Toxicogenomics Database, MeSH D003676

Deferoxamine results in increased expression of mRNA:
- GAPDH (PMID 9486123)
- VEGFA (PMID 21729202)

Deferoxamine results in increased expression of protein:
- GAPDH (PMID 9486123)

Interactions in context:
- Deferoxamine inhibits the reaction [Hydrogen Peroxide promotes the reaction [CYC1 protein binds to CYC1 protein]] (PMID 17085975)

Effects on cell and tissue processes:
- Deferoxamine results in increased positive regulation of cellular response to hypoxia, in Arteries, Endothelial Cells, Cells, Cultured (PMID 9486123)
